MNXR203739: reaction in the MetaNetX namespace

Reaction: reduced [NADPH--hemoprotein reductase] + O2 + (S,S)-2,5-di-(p-hydroxybenzyl)piperazine = oxidized [NADPH--hemoprotein reductase] + (1S,4S)-4-[(4-hydroxyphenyl)methyl]-2,5-diazaspiro[bicyclo[3.2.1]octane-6,1'-cyclohexane]-2',5'-dien-4'-one + 2 H2O
Not balanced or not checked.
Compounds:
- reduced [NADPH--hemoprotein reductase] (MNXM1090405; rheaG:11964)
- O2 (MNXM735438; chebi:15379), O2, charge 0, SMILES O=O
- (S,S)-2,5-di-(p-hydroxybenzyl)piperazine (MNXM748146; chebi:145882), C18H23N2O2, charge 1, SMILES OC1=CC=C(C[C@H]2C[NH2+][C@@H](CC3=CC=C(O)C=C3)CN2)C=C1
- oxidized [NADPH--hemoprotein reductase] (MNXM1090406; rheaG:11965)
- (1S,4S)-4-[(4-hydroxyphenyl)methyl]-2,5-diazaspiro[bicyclo[3.2.1]octane-6,1'-cyclohexane]-2',5'-dien-4'-one (MNXM1412641; chebi:233174), C18H21N2O2, charge 1, SMILES O=C1C=CC2(C=C1)C[C@H]1CN2[C@@H](CC2=CC=C(O)C=C2)C[NH2+]1
- H2O (WATER; mnx:WATER), H2O, charge 0, SMILES [H]O[H]

The same reaction in each source database:
- Rhea 83579: (S,S)-2,5-di-(p-hydroxybenzyl)piperazine + reduced [NADPH--hemoprotein reductase] + O2 = (1S,4S)-4-[(4-hydroxyphenyl)methyl]-2,5-diazaspiro[bicyclo[3.2.1]octane-6,1'-cyclohexane]-2',5'-dien-4'-one + oxidized [NADPH--hemoprotein reductase] + 2 H2O + H(+)
